4-Hydroxy-3-polyprenylbenzoates (cpd22112) in ModelSEED biochemistry

formula C12H12O3R, charge -1; SMILES *C/C(C)=C/Cc1cc(C(=O)[O-])ccc1O

Synonyms: a 4-hydroxy-3-polyprenylbenzoate

MetaCyc 4-Hydroxy-3-polyprenylbenzoates

Formed in:
- 4-Hydroxybenzoate + Polyisoprenyl-Diphosphates <=> PPi + H+ + 4-Hydroxy-3-polyprenylbenzoates (rxn21732, EC 2.5.1.39)
Consumed in:
- H+ + 4-Hydroxy-3-polyprenylbenzoates <=> CO2 + 2-Polyprenyl-Phenol (rxn43246)
- NADPH + O2 + H+ + 4-Hydroxy-3-polyprenylbenzoates <=> H2O + NADP + 34-Dihydroxy-5-Polyprenylbenzoates (rxn58920)